Organism: Pseudomonas aeruginosa PAO1
Location: Cytoplasmic
General function: nitrogen compound metabolic process, polyamine biosynthetic process, putrescine biosynthetic process from arginine
Specific function: hydrolase activity, acting on carbon-nitrogen (but not peptide) bonds, N-carbamoylputrescine amidase activity

## Reactions
N-carbamoylputrescine + 2 H + + H 2O => putrescine + CO 2 + ammonium
N-carbamoylputrescine + 2 H+ + H2O => putrescine + CO2 + ammonium

## Gene Ontology
Function: hydrolase activity, acting on carbon-nitrogen (but not peptide) bonds; N-carbamoylputrescine amidase activity
Process: nitrogen compound metabolic process; polyamine biosynthetic process; putrescine biosynthetic process from arginine

Protein: N-carbamoylputrescine amidohydrolase N-carbamoylputrescine amidase (aguB, PA0293)